PLK2
Rattus norvegicus, iPTMnet

Note: the organism is that of the substrates

Substrates (phosphorylation sites) (4):
- Rapgef2 (Rap guanine nucleotide exchange factor 2): S1022 (UniProt); S1175 (UniProt); S806 (UniProt); S933 (UniProt); T644 (UniProt); PMID 21382555
- Rasgrf1 (RAS protein-specific guanine nucleotide-releasing factor 1): S575 (UniProt); S611 (UniProt); S71 (UniProt); S760 (UniProt); S781 (UniProt); S854 (UniProt); PMID 21382555
- Sipa1l1 (signal-induced proliferation-associated 1 like 1): S1344 (UniProt); T1348 (UniProt); PMID 18723513
- Syngap1 (synaptic Ras GTPase activating protein 1): S379 (UniProt); S385 (UniProt); S449 (UniProt); S466 (UniProt); S836 (UniProt); S840 (UniProt); S842 (UniProt); S895 (UniProt); PMID 21382555
